3alpha,7alpha-Dihydroxy-5beta-cholestan-26-al (cpd03228) in ModelSEED biochemistry

formula C27H46O3, charge 0, mass 418.0; SMILES CC(C=O)CCC[C@@H](C)[C@H]1CC[C@H]2[C@@H]3[C@H](O)C[C@@H]4C[C@H](O)CC[C@]4(C)[C@H]3CC[C@]12C; InChIKey YWGOKHMOJTZGBN-UGMUFZQESA-N

KEGG C05445; BiGG xol7ah2al

Formed in:
- NAD + 5beta-Cholestane-3alpha,7alpha,26-triol <=> NADH + H+ + 3alpha,7alpha-Dihydroxy-5beta-cholestan-26-al (rxn03282, EC 1.1.1.1)
- 5beta-Cholestane-3alpha,7alpha,26-triol => 2 H+ + 3alpha,7alpha-Dihydroxy-5beta-cholestan-26-al (rxn15777, EC 1.14.13.15)
Consumed in:
- H2O + NAD + 3alpha,7alpha-Dihydroxy-5beta-cholestan-26-al => NADH + 2 H+ + 3alpha,7alpha-Dihydroxy-5beta-cholestanate (rxn03106, EC 1.2.1.3)
- NADPH + O2 + 3alpha,7alpha-Dihydroxy-5beta-cholestan-26-al => H2O + NADP + 3alpha,7alpha-Dihydroxy-5beta-cholestanate (rxn13953, EC 1.14.13.15)